Pathway figure: Tripterygium ingredients act on the CD8+ T cell
Paper: Tripterygium Ingredients for Pathogenicity Cells in Rheumatoid Arthritis. Yujun Tang, et al. Front Pharmacol. 2020;11:583171. PMC7567162, F1

Caption: Tripterygium ingredients act on the CD8+ T cell. CD8+ T cells could be activated through three signals. The first signal of T cell activation comes from the specific binding of its receptor TCR to the antigen. The second signal of T cell activation comes from costimulatory molecules. Cytokines promote the full activation of T cells. Perforin and granzyme B are secreted to exert cellular immunity via the PI3K signaling pathway. In other cell types, tripterygium ingredients act on the PI3K signaling pathway to prohibit the activation of CD8+ T cells. Note: AKT (also known as PKB), Protein kinase B; PI3K, Phosphoinositide 3-kinase; mTOR, Mechanistic target of rapamycin kinase; S6K, Ribosomal protein S6 kinase; TCR, T-cell receptor; 4EBP, 4E-binding protein.
